Aflatoxin B1
Sus scrofa, Comparative Toxicogenomics Database, MeSH D016604

Aflatoxin B1 results in decreased activity of protein:
- CYP1A (PMID 17614185)

Interactions in context:
- [deoxynivalenol co-treated with Aflatoxin B1] results in increased expression of BAX protein (PMID 38763499)
- [deoxynivalenol co-treated with Aflatoxin B1] results in decreased expression of BCL2 protein (PMID 38763499)
- [deoxynivalenol co-treated with Aflatoxin B1] results in increased expression of CASP3 protein (PMID 38763499)
- [deoxynivalenol co-treated with Aflatoxin B1] results in increased expression of CASP9 protein (PMID 38763499)
- [deoxynivalenol co-treated with Aflatoxin B1] results in increased expression of CYCS protein (PMID 38763499)
- [deoxynivalenol co-treated with Aflatoxin B1] results in decreased expression of IFNG mRNA (PMID 38763499)
- [deoxynivalenol co-treated with Aflatoxin B1] results in decreased expression of IL2 mRNA (PMID 38763499)
- [deoxynivalenol co-treated with Aflatoxin B1] results in decreased expression of IL6 mRNA (PMID 38763499)
- [deoxynivalenol co-treated with Aflatoxin B1] results in decreased expression of TNF mRNA (PMID 38763499)

Effects on cell and tissue processes:
- [Aflatoxin B1 co-treated with deoxynivalenol] results in increased apoptotic process, in Pulmonary Alveoli, Macrophages, Cell Line (PMID 38763499)
- [Aflatoxin B1 co-treated with deoxynivalenol] results in decreased cellular metabolic process, in Pulmonary Alveoli, Macrophages, Cell Line (PMID 38763499)
- Aflatoxin B1 results in decreased cellular metabolic process, in Pulmonary Alveoli, Macrophages, Cell Line (PMID 38763499)
- [Aflatoxin B1 co-treated with deoxynivalenol] results in increased lactate dehydrogenase activity, in Pulmonary Alveoli, Macrophages, Cell Line (PMID 38763499)
